Regulon: LexA regulon
Species: Clavibacter michiganensis subsp. michiganensis NCPPB 382
Database: RegPrecise 3
Biological process: SOS response
Effector: DNA damage
Regulator family: LexA
Regulator locus tag: CMM_2018
Regulog: LexA - Micrococcineae
Regulator type: Transcription factor
Regulation mode: repressor
Size: 4 genes in 4 operons
Method: comparative genomics reconstruction; positions are relative to the first gene's start codon

Regulated operons:
- dnaE. Site: TCGAACATCCGTTCGA at -62 (score 5.6). Genes: dnaE (CMM_1518): DNA polymerase III alpha subunit (EC 2.7.7.7).
- splB. Site: GCGAATGTGTGTTCGA at -24 (score 5). Genes: splB (CMM_0905): DNA repair photolyase.
- lexA. Sites: CCGAACATACATTCGA at -229 (score 5.2); TCGAACAGGTGTTTGC at -156 (score 4.9). Genes: lexA (CMM_2018): SOS-response repressor and protease LexA (EC 3.4.21.88).
- recA. Site: TCGAATATCCCTTCGA at -213 (score 5.1). Genes: recA (CMM_2025): Recombinase A.
